MNXR177333: RXN-8838.c

Reaction: 2-hydroxy-5-chloromuconate (MNXM1369713) + NH4(+) (MNXM729302) = H(+) (MNXM1) + (2E,4E)-2-amino-5-chlorohexa-2,4-dienedioate (MNXM9790) + H2O (WATER)
Mass and charge balanced.
Compounds:
- 2-hydroxy-5-chloromuconate (MNXM1369713; seedM:cpd25590), C6H3ClO5, charge -2, SMILES O=C([O-])C(=O)C=CC(Cl)C(=O)[O-]
- NH4(+) (MNXM729302; chebi:28938), H4N, charge 1, SMILES [H][N+]([H])([H])[H]
- H(+) (MNXM1; mnx:PROTON), H, charge 1, SMILES [H+]
- (2E,4E)-2-amino-5-chlorohexa-2,4-dienedioate (MNXM9790; metacycM:CPD-9160), C6H4ClNO4, charge -2, SMILES N/C(=C/C=C(/Cl)C(=O)[O-])C(=O)[O-]
- H2O (WATER; mnx:WATER), H2O, charge 0, SMILES [H]O[H]

The same reaction in each source database:
- ModelSEED rxn25185 (RXN-8838.c): H2O + 2-amino-5-chloromuconate = NH3 + 2-hydroxy-5-chloromuconate
